A KEGG ortholog group

Pathways:
  Apoptosis - fly (map04214)

This ortholog is ecdysone-induced protein 93F, isoform B.
KEGG ortholog K20015
Symbol: EIP93F

Genes in model organisms:
  Drosophila melanogaster (fruit fly): Eip93F

References:
  Woodard CT et al. A molecular mechanism for the stage specificity of the Drosophila prepupal genetic response to ecdysone. Cell 79:607-15 (1994) PMID:7954827
